A KEGG ortholog group

[Pathways]
- Toll and Imd signaling pathway (map04624)

This ortholog is peptidoglycan recognition protein LE.
KEGG ortholog K24074
Symbol: PGRP-LE

[Genes in model organisms]
- Drosophila melanogaster (fruit fly): PGRP-LE

[Cross-references]
- GO: 0042834

[References]
- Werner T et al. A family of peptidoglycan recognition proteins in the fruit fly Drosophila melanogaster. Proc Natl Acad Sci U S A 97:13772-7 (2000) PMID:11106397
